mcc (ZFIN:ZDB-GENE-141210-1)
Organism: Danio rerio
Type: Gene Ontology causal activity model

Annotated activities:
- mcc acts causally upstream of or within convergent extension involved in gastrulation [PMID 25183869]
- mcc has protein binding; input vangl2 [PMID 25183869]